Mir351 (MGI:MGI:3619367)
Organism: Mus musculus
Type: Gene Ontology causal activity model

Annotated activities:
- Mir351 acts causally upstream of or within cellular response to leukemia inhibitory factor [expression pattern: PMID 20439489]
- Mir351 acts causally upstream of or within sensory perception of sound [expression pattern: PMID 23646144]
- Mir351 acts causally upstream of or within cellular response to amino acid stimulus (occurs in liver) [direct assay: PMID 20548288]